Cell type: Endodermis, root
Species: Arabidopsis thaliana
Database: GreenCells
Tissue: root

Published markers (18):
- AT1G30750 (TPRXL): AT1G30750; https://doi.org/10.1016/j.devcel.2022.01.008
- AT1G61590 (Protein kinase superfamily protein): AT1G61590; https://doi.org/10.1104/pp.18.01482
- AT2G15300 (Leucine-rich repeat protein kinase family protein): -; https://doi.org/10.1016/j.molp.2021.01.001
- AT2G48130 (Bifunctional inhibitor/lipid-transfer protein/seed storage 2S albumin superfamily protein): AT2G48130; https://doi.org/10.1104/pp.18.01482
- AT3G22620 (Bifunctional inhibitor/lipid-transfer protein/seed storage 2S albumin superfamily protein): -; https://doi.org/10.1016/j.molp.2021.01.001
- AT3G55230 (Disease resistance-responsive (dirigent-like protein) family protein): -; https://doi.org/10.1016/j.molp.2021.01.001
- AT4G02090 (multidrug resistance protein ABC transporter family protein): AT4G02090; https://doi.org/10.1104/pp.18.01482
- AT4G11290 (Peroxidase superfamily protein): -; https://doi.org/10.1016/j.molp.2021.01.001
- AT4G16270 (peroxidase superfamily protein): PER40; https://doi.org/10.1016/j.devcel.2022.01.008
- AT4G17215 (Pollen Ole e 1 allergen and extensin family protein): AT4G17215; https://doi.org/10.1104/pp.18.01482
- AT5G46600 (aluminum activated malate transporter family protein): ALMT13; https://doi.org/10.1016/j.devcel.2022.01.008
- CASP4 (Uncharacterized protein family (UPF0497)): CASP4; https://doi.org/10.1104/pp.18.01482
- MYB36 (myb domain protein 36): MYB36; https://doi.org/10.1016/j.devcel.2022.01.008
- OCT3 (organic cation/carnitine transporter 3): AT1G16390; https://doi.org/10.1016/j.devcel.2022.01.008
- PER64 (Peroxidase superfamily protein): PER64; https://doi.org/10.1104/pp.18.01482
- RCI3 (Peroxidase superfamily protein): RCI3A/PER3; https://doi.org/10.1016/j.molp.2021.01.001
- SCR (GRAS family transcription factor): SCR; https://doi.org/10.1016/j.devcel.2022.01.008
- TBL30 (trichome birefringence-like protein (DUF828)): TBL30; https://doi.org/10.1016/j.molp.2021.01.001
